Compound: 1,1-Bis(4-hydroxyphenyl)propane
KEGG compound C15210

Properties:
Formula: C15H16O2
Exact mass: 228.115
Mol weight: 228.2863

Cross-references:
PubChem: 17396207
ChEBI: 79723
NIKKAJI: J1.516.440I
